ndst1a (ZFIN:ZDB-GENE-111012-2)
Organism: Danio rerio
Type: Gene Ontology causal activity model

Annotated activities:
- ndst1a acts causally upstream of or within cranial skeletal system development [mutant phenotype: PMID 25767878]